MNXR158657: Acetyl Coenzyme A C-Acyltransferase

Reaction: acetyl-CoA (MNXM1104266) + (9Z)-octadecenoyl-CoA (MNXM1364155) = 3-oxo-(11Z)-eicosenoyl-CoA (MNXM163188) + CoA (MNXM727276)
Mass and charge balanced.

The same reaction in each source database:
- BiGG HMR_3225 (Acetyl Coenzyme A C-Acyltransferase): Acetyl-CoA + Octadecenoyl-CoA (n-C18:1CoA) = Coenzyme A + 3-oxo-11-cis-eicosenoyl-CoA
- BiGG HMR_3341 (Acetyl Coenzyme A C-Acyltransferase): Acetyl-CoA + Octadecenoyl-CoA (n-C18:1CoA) = Coenzyme A + 3-oxo-11-cis-eicosenoyl-CoA
- VMH HMR_3225: Coenzyme A + 3-oxo-11-cis-eicosenoyl-CoA => Acetyl-CoA + Octadecenoyl-CoA (n-C18:1CoA)
- VMH HMR_3341: Coenzyme A + 3-oxo-11-cis-eicosenoyl-CoA => Acetyl-CoA + Octadecenoyl-CoA (n-C18:1CoA)
